MNXR123674: reaction in the MetaNetX namespace

Reaction: 4-(3-Pyridyl)-3-butenoic acid = gamma-Hydroxy-3-pyridinebutanoate
Not balanced or not checked.
Compounds:
- 4-(3-Pyridyl)-3-butenoic acid (MNXM10156; chebi:179048), C9H9NO2, charge 0, SMILES O=C(O)C/C=C/C1=CC=CN=C1
- gamma-Hydroxy-3-pyridinebutanoate (MNXM6881; chebi:82573), C9H11NO3, charge 0, SMILES O=C(O)CCC(O)C1=CN=CC=C1

The same reaction in each source database:
- MetaCyc RXN66-142: 4-hydroxy-4-(3-pyridyl)-butanoate => 4-(3-pyridyl)-3-butenoate
